RHEA:42648: (2,5-ethylene furandicarboxylate)(n) + 2 H2O = (2,5-ethylene furandicarboxylate)(n-1) + 2,5-dicarboxyfuran + ethylene glycol + 2 H(+)

Left side:
- (2,5-ethylene furandicarboxylate)(n): POLYMER:14671; formula HO(C8H6O5)n, charge (-1)(0)n; polymer of CHEBI:140646
- 2 x H2O [water]: CHEBI:15377; formula H2O, charge 0; SMILES O
Right side:
- (2,5-ethylene furandicarboxylate)(n-1): POLYMER:14672; formula HO(C8H6O5)n-1, charge (-1)(0)n-1; polymer of CHEBI:140646
- 2,5-dicarboxyfuran [furan-2,5-dicarboxylate]: CHEBI:83389; formula C6H2O5, charge -2; SMILES O=C([O-])c1ccc(C(=O)[O-])o1
- ethylene glycol: CHEBI:30742; formula C2H6O2, charge 0; SMILES OCCO
- 2 x H(+) [hydron]: CHEBI:15378; formula H, charge 1; SMILES [H+]
Status: approved, chemically balanced.

Enzymes curated in Swiss-Prot (1 proteins, 1 organisms):
- Pseudideonella sakaiensis (Ideonella sakaiensis): ISF6_4831, Poly(ethylene terephthalate) hydrolase (A0A0K8P6T7; experimental; PMID:29666242)

Literature: PMID:29666242
